Organism: Homo sapiens

Complexes listed under this subunit:
TIMP1, [this subunit] [ICELLNET; PMID 11279011]
[this subunit] x2 [PDB; PDB:1gkc, PDB:2ovx, PDB:8k5v, PDB:1itv, PDB:4hma, PDB:5ue4, PDB:4h2e, PDB:5th9]

Subunit: MMP9